2,5-dichloro-3-methyl-muconate (cpd22849) in ModelSEED biochemistry

formula C7H4Cl2O4, charge -2, mass 224.0; SMILES CC(/C=C(/Cl)C(=O)[O-])=C(\Cl)C(=O)[O-]; InChIKey VZTAXNZJLYAMBI-ZUVMSYQZSA-L

MetaCyc CPD-10853

Formed in:
- O2 + 3,6-dichloro-4-methylcatechol => 2 H+ + 2,5-dichloro-3-methyl-muconate (rxn20854)
- 2,5-dichloro-4-methyl-muconolactone => H+ + 2,5-dichloro-3-methyl-muconate (rxn20861)
Consumed in:
- H+ + 2,5-dichloro-3-methyl-muconate <=> 2,5-dichloro-3-methyl-muconolactone (rxn20856)